Pathway: RNA polymerase - Homo sapiens (human)
KEGG pathway hsa03020
Organism: Homo sapiens (human) (Eukaryotes > Animals > Mammals > Primates)
Class: Genetic Information Processing > Transcription

## Genes
* POLR3F (10621): RNA polymerase III subunit F [K03025]
* POLR3G (10622): RNA polymerase III subunit G [K03024]
* POLR3C (10623): RNA polymerase III subunit C [K03023]
* POLR1G (10849): RNA polymerase I subunit G [K25436]
* POLR3A (11128): RNA polymerase III subunit A [K03018; EC 2.7.7.6]
* POLR3H (171568): RNA polymerase III subunit H [K03022]
* POLR1F (221830): RNA polymerase I subunit F [K03004]
* POLR2J2 (246721): RNA polymerase II subunit J2 [K03008]
* POLR1A (25885): RNA polymerase I subunit A [K02999; EC 2.7.7.6]
* CRCP (27297): CGRP receptor component [K25304]
* POLR1H (30834): RNA polymerase I subunit H [K03000]
* POLR1D (51082): RNA polymerase I and III subunit D [K03020]
* POLR3K (51728): RNA polymerase III subunit K [K03019]
* POLR2A (5430): RNA polymerase II subunit A [K03006; EC 2.7.7.6]
* POLR2B (5431): RNA polymerase II subunit B [K03010; EC 2.7.7.6]
* POLR2C (5432): RNA polymerase II subunit C [K03011]
* POLR2D (5433): RNA polymerase II subunit D [K03012]
* POLR2E (5434): RNA polymerase II, I and III subunit E [K03013]
* POLR2F (5435): RNA polymerase II, I and III subunit F [K03014]
* POLR2G (5436): RNA polymerase II subunit G [K03015]
* POLR2H (5437): RNA polymerase II, I and III subunit H [K03016]
* POLR2I (5438): RNA polymerase II subunit I [K03017]
* POLR2J (5439): RNA polymerase II subunit J [K03008]
* POLR2K (5440): RNA polymerase II, I and III subunit K [K03009]
* POLR2L (5441): RNA polymerase II, I and III subunit L [K03007]
* POLR2J3 (548644): RNA polymerase II subunit J3 [K03008]
* POLR3B (55703): RNA polymerase III subunit B [K03021; EC 2.7.7.6]
* POLR3E (55718): RNA polymerase III subunit E [K14721]
* POLR1E (64425): RNA polymerase I subunit E [K03005]
* POLR3D (661): RNA polymerase III subunit D [K03026]
* POLR2M (81488): RNA polymerase II subunit M [K21987]
* POLR1B (84172): RNA polymerase I subunit B [K03002; EC 2.7.7.6]
* POLR3GL (84265): RNA polymerase III subunit GL [K03024]
* POLR1C (9533): RNA polymerase I and III subunit C [K03027]

## References
* Zhang G et al. Crystal structure of Thermus aquaticus core RNA polymerase at 3.3 A resolution. Cell 98:811-824 (1999) doi:10.1016/S0092-8674(00)81515-9
* Cramer P et al. Architecture of RNA polymerase II and implications for the transcription mechanism. Science 288:640-649 (2000) doi:10.1126/science.288.5466.640
* Hirata A and Murakami KS. Archaeal RNA polymerase. Curr Opin Struct Biol 19:724-31 (2009) doi:10.1016/j.sbi.2009.10.006
* Cramer P et al. Structure of eukaryotic RNA polymerases. Annu Rev Biophys 37:337-52 (2008) doi:10.1146/annurev.biophys.37.032807.130008
* Hillen HS et al. Structural Basis of Poxvirus Transcription: Transcribing and Capping Vaccinia Complexes. Cell 179:1525-1536.e12 (2019) doi:10.1016/j.cell.2019.11.023
